Organism: Pseudomonas aeruginosa PAO1
Location: Periplasmic
General function: transport
Specific function: transporter activity

Protein: probable amino acid binding protein (PA3865)